Organism: Homo sapiens
Source: CORUM
Cell line: COS-1 cells
Purification: two hybrid; fluorescence microscopy
Reference: PMID 11792840

Subunits (2):
- AR (androgen receptor): Androgen receptor
- SVIL (supervillin): Supervillin

Complex: AR-SVIL complex
Supervillin (SVIL) increases AR transactivation and cooperates with other AR coregulators, such as ARA55 or ARA70. Addition of 10 nM DHT induces AR transactivation by SVIL 25-fold.
Functions: nucleus; response to testosterone; positive regulation of DNA-templated transcription; cellular response to steroid hormone stimulus
Drugs: Using luciferase reporter gene experiments in C2C12, COS-1, DU145, and PC-3 cells, it was shown that (the non-FDA approved drug) dihydrotestosterone (DHT) increases the transactivation activity of the AR-SVIL complex (PMID: 11792840).
